Increase, Mitochondrial dysfunction leads to Increase, Apoptosis
Key event relationship 3131, AOP-Wiki
Upstream event: Increase, Mitochondrial dysfunction
Downstream event: Increase, Apoptosis

Part of:
- Kidney failure induced by inhibition of mitochondrial electron transfer chain through apoptosis, inflammation and oxidative stress pathways (AOP 447)
- Nrf2 inhibition leading to vascular disrupting effects through activating apoptosis signal pathway and mitochondrial dysfunction (AOP 509)